MNXR186215: reaction in the MetaNetX namespace

Reaction: 2'-hydroxy-2-oxospirilloxanthin + 2 Oxidized-ferredoxins + H2O = 2 H(+) + 2-oxospirilloxanthin + 2 Reduced-ferredoxins + O2
Mass and charge balanced.
Compounds:
- 2'-hydroxy-2-oxospirilloxanthin (MNXM147737; chebi:91229), C42H58O4, charge 0, SMILES COC(C)(C)C(=O)/C=C/C(C)=C/C=C/C(C)=C/C=C/C(C)=C/C=C/C=C(C)/C=C/C=C(C)/C=C/C=C(C)/C=C/C(O)C(C)(C)OC
- Oxidized-ferredoxins (MNXM588581; seedM:cpd27757), Fe2S2*8, charge 6, SMILES [*][*][Fe+3]1([*][*])S[Fe+3]([*][*])([*][*])S1
- H2O (WATER; mnx:WATER), H2O, charge 0, SMILES [H]O[H]
- H(+) (MNXM1; mnx:PROTON), H, charge 1, SMILES [H+]
- 2-oxospirilloxanthin (MNXM5487; chebi:64792), C42H58O3, charge 0, SMILES COC(C)(C)C/C=C/C(C)=C/C=C/C(C)=C/C=C/C(C)=C/C=C/C=C(C)/C=C/C=C(C)/C=C/C=C(C)/C=C/C(=O)C(C)(C)OC
- Reduced-ferredoxins (MNXM681091; seedM:cpd28082), Fe2S2*8, charge 5, SMILES [*][*][Fe+2]1([*][*])S[Fe+3]([*][*])([*][*])S1
- O2 (MNXM735438; chebi:15379), O2, charge 0, SMILES O=O

The same reaction in each source database:
- ModelSEED rxn45287: O2 + 2 H+ + 2-Ketospirilloxanthin + 2 Reduced-ferredoxins = H2O + 2 Oxidized-ferredoxins + 2'-hydroxy-2-ketospirilloxanthin
